Delay in apoptosis at 9 hr
Gene expression pattern in swine neutrophils after lipopolysaccharide exposure: a time course comparison. Gema Sanz-Santos, et al. BMC Proc. 2011;5(Suppl 4):S11-S11. PMC3108205, F4

Delay in apoptosis at 9 hr. Canonical pathway obtained with IPA for apoptosis signaling. Up and Down –regulated genes are in red and green, respectively.

Text mining of the figure suggests these Homo sapiens genes: TNF, FAS, CAST, BID, BAD, BAX, ENDOG, MCL1, DIABLO, HTRA2, APP, CAD
